TM4SF20
Organism: Homo sapiens
Identifier: Q53R12
Protein name: Transmembrane 4 L6 family member 20

Regulation collected from pathway and interaction resources:
- AR (Androgen receptor) regulates transcription of TM4SF20 [HTRIdb; PMID 20610535]

Intercellular roles and location: cell surface, intracellular, transmembrane